pyruvate fermentation to (S)-lactate

Organisms with evidence: Bifidobacterium longum, Rattus norvegicus, Mycoplasmoides pneumoniae M129, Streptococcus mutans, Lacticaseibacillus casei, Thermotoga maritima
Source: MetaCyc

Identifier: PWY-5481
Synonyms: pyruvic acid fermentation to L-lactic acid
Pathway class: Pyruvate Fermentation to Lactate
Part of: homolactic fermentation; hexitol fermentation to lactate, formate, ethanol and acetate; pyruvate fermentation to acetate and lactate II; superpathway of anaerobic sucrose degradation
Expected taxonomic range: Eukaryota; Bacteria

Reactions in order:
1. pyruvate + NADH + H+ <=> (S)-lactate + NAD+ (EC 1.1.1.27; L-LACTATE-DEHYDROGENASE-RXN)
   enzyme: L-lactate dehydrogenase [Bifidobacterium longum], encoded by ldh2 (BLLJ_1290); activated by β-D-fructose 1,6-bisphosphate (allosteric)
   enzyme: lactate dehydrogenase [Rattus norvegicus], encoded by Ldha (P04642)
   enzyme: L-lactate dehydrogenase, gene not recorded; activated by glycerol 2-phosphate, 3-phospho-D-glycerate; inhibited by ADP, UTP, NAD+, GTP, oxalate, ATP, phosphoenolpyruvate
   enzyme: L-lactate dehydrogenase [Mycoplasma pneumoniae], encoded by ldh (MPN_674)
   enzyme: L-lactate dehydrogenase [Streptococcus mutans], encoded by ldh (SMU_1115); activated by β-D-fructose 1,6-bisphosphate (allosteric); inhibited by oxamate (competitive)
   enzyme: L-lactate dehydrogenase [Lactobacillus casei], encoded by ldh (P00343); cofactors: NAD+; activated by β-D-fructose 1,6-bisphosphate (allosteric); inhibited by ADP, D-gluconate 6-phosphate, glycerone phosphate, ATP
   enzyme: L-lactate dehydrogenase, gene not recorded (protein Ldh); activated by β-D-fructose 1,6-bisphosphate; inhibited by Mn2+, Co2+, Zn2+, Cd2+
   enzyme: L-lactate dehydrogenase [Thermotoga maritima], encoded by ldh

Genes (3): ldh2, Ldha, ldh
